SNORA68 (Homo sapiens): relations recorded in Comparative Toxicogenomics Database

SNORA68 is affected by Lactic Acid [PMID 30851411]; bisphenol A [PMID 30903817]; cisplatin [PMID 27392435]; quercetin [PMID 21632981]; sodium dodecyl sulfate [PMID 31734321]; valproic acid [PMID 29154799].